Prmt5, protein arginine methyltransferase 5 (Macaca mulatta)
============================================================

Lipid-related gene in the LIPID MAPS Proteome Database (LMP013515). Gene ID 364382. UniProt D4A0E8.

Synonyms: Skb1;
Alternate names: protein arginine N-methyltransferase 5; SKB1 homolog;
Map Location: 15p13
EC Number: 2.1.1.-
Domains: Protein arginine N-methyltransferase; Protein arginine N-methyltransferase PRMT5; S-adenosyl-L-methionine-dependent methyltransferase